mmu-miR-106a-5p
Mus musculus, miRTarBase

Content: experimentally tested microRNA to target interactions; genes are those of the organism named

Repressed targets with strong evidence (9):
- Vegfa (vascular endothelial growth factor A): Microarray, qRT-PCR, Western blot; PMID 24792245
- Arid4b (AT-rich interaction domain 4B): Luciferase reporter assay, Western blot, Reporter assay (site AGCAGGACUUGCUAGAGCACUUUG, UGACUUGGCACUUAAGUGCACUUUU); PMID 17575136
- Sqstm1 (sequestosome 1): FACS, Luciferase reporter assay, qRT-PCR, Western blot (site AGCACUUU, AGCGGUUU); PMID 21628417
- Hif1a (hypoxia inducible factor 1, alpha subunit): Microarray, qRT-PCR, Western blot; PMID 24792245
- Hipk3 (homeodomain interacting protein kinase 3): Luciferase reporter assay, Reporter assay (site UAUCUGUCACAGCACAGCAUUUUA); PMID 17575136
- Bmpr2 (bone morphogenetic protein receptor type 2): qRT-PCR, Luciferase reporter assay, Western blot; PMID 25209090
- Stat3 (signal transducer and activator of transcription 3): qRT-PCR, Luciferase reporter assay, Western blot (site GCTGGGAACTCCTGGCTCTGCACTTTC, CTATCTTTGGGCAATCTGGGCACTTTTT); Luciferase reporter assay, Western blotting, qRT-PCR, in vitro cullelar assays, Immunofluorescence, Flow cytometry, ELISA (site CUUUGGGCAAUCUGGGCACUUUU); PMID 19073166, 36157880
- Mylip (myosin regulatory light chain interacting protein): Luciferase reporter assay, Reporter assay;Other (site CACCCCCACUUGGGCAUUUUG); PMID 17575136
- App (amyloid beta precursor protein): ELISA, Immunohistochemistry, qRT-PCR, Western blot; PMID 26345540

Weak evidence from HITS-CLIP, PMID 21258322 (3):
- Ubxn2a (UBX domain protein 2A)
- Il10rb (interleukin 10 receptor, beta)
- Fam227a (family with sequence similarity 227, member A)

Weak evidence from HITS-CLIP, PMID 23142080 (9):
- Mctp2 (multiple C2 domains, transmembrane 2)
- Ptp4a2 (protein tyrosine phosphatase 4a2)
- Timp2 (tissue inhibitor of metalloproteinase 2)
- Larp1 (La ribonucleoprotein 1, translational regulator)
- Mef2c (myocyte enhancer factor 2C)
- Cd28 (CD28 antigen)
- Fgfr1op2 (FGFR1 oncogene partner 2)
- Ago4 (argonaute RISC catalytic subunit 4)
- Morf4l1 (mortality factor 4 like 1)

Weak evidence from HITS-CLIP, PMID 23597149 (2):
Pcdh10, Ppp1r3b

Weak evidence from HITS-CLIP, PMID 25083871 (7):
- Id1 (inhibitor of DNA binding 1, HLH protein)
- Kdm2a (lysine (K)-specific demethylase 2A)
- Nedd4l (neural precursor cell expressed, developmentally down-regulated gene 4-like)
- Neurl1b (neuralized E3 ubiquitin protein ligase 1B)
- Pdp2 (pyruvate dehydrogenase phosphatase catalytic subunit 2)
- St8sia3 (ST8 alpha-N-acetyl-neuraminide alpha-2,8-sialyltransferase 3)
- Zbtb41 (zinc finger and BTB domain containing 41)
